Relations of Homo sapiens ART5 in HumanCyc, through Pathway Commons
The pairs below are inferred automatically from reactions and complexes. Any citations are for those, not for the pair itself.

ART5 catalyses a step that follows the step catalysed by ADPRH; KDM3A [PMID 16603237, 27337104]; KDM5C [PMID 27337104]; KDM6B [PMID 27337104]; PARK7 [PMID 25416785].
ART5 catalyses a step that precedes the step catalysed by ADPRH; NAMPT [PMID 16783377]; NNMT.
ART5 controls production of Protein-omega-N-(ADP-D-ribosyl)-L-arginine; nicotinamide.